Ortholog: protein MMS22-like
KEGG ortholog K26125
Symbol: MMS22L

Genes in model organisms:
- Homo sapiens (human): MMS22L
- Drosophila melanogaster (fruit fly): CG14803
- Rattus norvegicus (rat): Mms22l
